Ubiquinone biosynthesis in Escherichia coli O7:K1 (strain IAI39 / ExPEC)

Class: Cofactor biosynthesis

Member: 4-hydroxybenzoate octaprenyltransferase, gene ubiA (ECIAI39_4461), UniProt B7NS04, EC 2.5.1.39
  all-trans-octaprenyl diphosphate + 4-hydroxybenzoate = 4-hydroxy-3-(all-trans-octaprenyl)benzoate + diphosphate [RHEA:27782]
  Cofactors: Mg(2+)
  Location: Cell inner membrane; Multi-pass membrane protein
  Evidence for the pathway: by sequence model
Member: Chorismate pyruvate-lyase, gene ubiC (ECIAI39_4460), UniProt B7NS03, EC 4.1.3.40
  chorismate = 4-hydroxybenzoate + pyruvate [RHEA:16505]
  Location: Cytoplasm
  Evidence for the pathway: by sequence model
Member: Ubiquinone/menaquinone biosynthesis C-methyltransferase UbiE, gene ubiE (ECIAI39_3162), UniProt B7NV33, EC 2.1.1.163, 2.1.1.201
  a 2-demethylmenaquinol + S-adenosyl-L-methionine = a menaquinol + S-adenosyl-L-homocysteine + H(+) [RHEA:42640]
  a 2-methoxy-6-(all-trans-polyprenyl)benzene-1,4-diol + S-adenosyl-L-methionine = a 5-methoxy-2-methyl-3-(all-trans-polyprenyl)benzene-1,4-diol + S-adenosyl-L-homocysteine + H(+) [RHEA:28286]
  Evidence for the pathway: by sequence model
Member: Ubiquinone biosynthesis O-methyltransferase, gene ubiG (ECIAI39_2373), UniProt B7NN47, EC 2.1.1.222, 2.1.1.64
  a 3-demethylubiquinol + S-adenosyl-L-methionine = a ubiquinol + S-adenosyl-L-homocysteine + H(+) [RHEA:44380]
  a 3-(all-trans-polyprenyl)benzene-1,2-diol + S-adenosyl-L-methionine = a 2-methoxy-6-(all-trans-polyprenyl)phenol + S-adenosyl-L-homocysteine + H(+) [RHEA:31411]
  Function: O-methyltransferase that catalyzes the 2 O-methylation steps in the ubiquinone biosynthetic pathway.
  Evidence for the pathway: by sequence model
Regulator: Probable protein kinase UbiB, gene ubiB (ECIAI39_3160), UniProt B7NV31, EC 2.7.-.-
  Location: Cell inner membrane; Multi-pass membrane protein
  Function: Is probably a protein kinase regulator of UbiI activity which is involved in aerobic coenzyme Q (ubiquinone) biosynthesis.
